Mir3960 (MGI:MGI:4950394)
GO-CAM causal activity model. Organism: Mus musculus.

Annotated activities:
- Mir3960 acts causally upstream of or within miRNA-mediated post-transcriptional gene silencing (occurs in stromal cell; input Hoxa2) [mutant phenotype: PMID 21324897]
- Mir3960 acts causally upstream of or within miRNA-mediated gene silencing by inhibition of translation (occurs in stromal cell; input Hoxa2) [direct assay: PMID 21324897]
- Mir3960 acts causally upstream of or within positive regulation of gene expression (occurs in stromal cell; input Runx2) [mutant phenotype: PMID 21324897]
- Mir3960 acts causally upstream of or within positive regulation of osteoblast differentiation [mutant phenotype: PMID 21324897]
- Mir3960 acts causally upstream of or within regulation of miRNA metabolic process (input Mir3960) [direct assay: PMID 21324897]